Arsonoacetate: biotransformation pathway (enviPath, EAWAG-BBD)

Organoarsenicals can be used in agricultural applications as animal feed additives, cotton defoliants and post-emergence grass herbicides. Extensive research has been undertaken on the mechanism and extent of arsenic bioalkylation. However, still not much is known on the environmental fate of organoarsenicals. [http://www.ncbi.nlm.nih.gov/pubmed/7711909|Quinn and McMullan (1995)] found that strain ASV2, a Gram-negative bacterium isolated from activated sludge, can utilize arsonoacetate as sole carbon and energy source. This is the first report of a microorganism capable of utilizing a compound containing the carbon-arsenic bonds. In the cells of ASV2, arsonoacetate is degraded into arsenite and acetate in C-As bond cleavage reaction. Since arsenite is more toxic than arsenate, it is oxidized to arsenate by arsenite oxidase as an effective means of detoxification. By contrast, some bacteria, such as Escherichia coli and Staphylococcus aureus, are able to reduce arsenate to arsenite. This reaction is catalyzed by arsenate reductase, an enzyme encoded in plasmids in those bacterial cells.

Transformation steps:
1. Arsonoacetate (C(C(=O)[O-])[As](=O)(O)O) => Acetate (CC(=O)[O-])
2. Arsenite ([As](O)(O)O) => Arsenate ([As](=O)(O)(O)[O-])
3. Arsenate ([As](=O)(O)(O)[O-]) => Arsenite ([As](O)(O)O)